CHAC1 degradation of glutathione enhances cystine-starvation-induced necroptosis and ferroptosis in human triple negative breast cancer cells via the GCN2-eIF2Alpha-ATF4 pathway
CHAC1 degradation of glutathione enhances cystine-starvation-induced necroptosis and ferroptosis in human triple negative breast cancer cells via the GCN2-eIF2α-ATF4 pathway. Meng-Shian Chen, et al. Oncotarget. 2017 Dec 29;8(70):114588-114602. PMC5777716, F7

. A scheme of the mechanism of CHAC1 degradation of glutathione enhancing cystine-starvation-induced necroptosis and ferroptosis in human triple negative breast cancer cells via the GCN2-eIF2α-ATF4 pathway.

Candidate Homo sapiens genes, from OCR of the figure and alias matching: UQCRFS1, RIPK1, RALBP1, KRR1, CRMP1, UTRN, DENR, DNM1L, DAPK2, MLKL
